Text mining of the figure suggests these Homo sapiens genes: BCL2, JAK2, BAX, SIRT3, SIRT1, FOXO1

Caption: Extended, context‐specific melatonin receptor signalling pathways. Depending on the cell type or the presence of cell stressors, melatonin can activate additional melatonin receptor‐dependent signalling cascades. These pathways have been reported mainly for MT1 receptors, but the participation of MT2 receptors cannot be excluded. Melatonin modulation of mitochondrial function is reported under oxidative stress condition and in neurodegenerative diseases. Proposed signalling pathways involve the regulation of the activity and/or translocation of Bcl2/Bax and SIRT proteins. Activation of JAK2, ERK and the Akt/FOXO1 complex are suggested to mediate melatonin‐induced cell survival and to modulate pluripotency/differentiation of stem cells, while melatonin‐induced inhibition of these pathways is reported in cancer cells. MT1‐dependent activation of SIRT1 might underlie melatonin anti‐inflammatory and anti‐oxidative effects through regulation of transcription factors like Nrf2, PGC1α and NF‐κB. MT1‐coupling to G16 protein occurs in haematopoietic cells and triggers the JNK pathway. In several cell types, including cancer cells, melatonin is reported to modulate the expression of different miRNAs. See text for details. SIRT, sirtuin.
Paper: Melatonin receptors: molecular pharmacology and signalling in the context of system bias. Erika Cecon, et al. Br J Pharmacol. 2018 Aug;175(16):3263-3280. PMC6057902, F2
Pathway figure: Extended, context‐specific melatonin receptor signalling pathways
